FRM2, Frm2p (Saccharomyces cerevisiae S288c)

Lipid-related gene in the LIPID MAPS Proteome Database (LMP007455). Gene ID 850332. UniProt P37261.

Synonyms: YCLX08C
Alternate names: Frm2p
Function: Involved in negative regulation of fatty acid metabolism. {ECO:0000269 PubMed:8701605}.
Subcellular Location: Cytoplasm {ECO:0000269 PubMed:14562095}. Nucleus {ECO:0000269 PubMed:14562095}.
GO function: oxidoreductase activity, acting on NAD(P)H, nitrogenous group as acceptor (IDA)
GO process: cellular response to oxidative stress (IMP); fatty acid metabolic process (IEA); negative regulation of fatty acid metabolic process (IMP); oxidation-reduction process (IDA)
GO component: cytoplasm (IEA); nucleus (IEA)
Domains: Nitroreductase; Nitroreductase-like